chromium tripicolinate
Homo sapiens, Comparative Toxicogenomics Database, MeSH C079689

Chromium tripicolinate results in increased expression of protein:
- BAX (PMID 19376147)

Chromium tripicolinate results in increased activity of protein:
- CASP3 (PMID 19376147)

Interactions in context:
- Acetylcysteine inhibits the reaction [chromium tripicolinate results in increased expression of BAX protein] (PMID 19376147)
- Acetylcysteine inhibits the reaction [chromium tripicolinate results in increased activity of CASP3 protein] (PMID 19376147)
- [chromium tripicolinate co-treated with Biotin] results in decreased expression of HBA1 protein modified form (PMID 17684468)
